Module M10.12: carbohydrate metabolic process
Corynebacterium glutamicum ATCC 13032, Abasy Atlas

Enriched processes: carbohydrate metabolic process (GO:0005975, q = 1.7e-02); N-acetylneuraminate catabolic process (GO:0019262, q = 6.6e-04)
Method: natural decomposition of the regulatory network into locally independent modules

Genes:
- cg1756: sialidase
- cg2929: N-acetylglucosamine-6-phosphate deacetylase
- cg2931: N-acetylneuraminate lyase
- cg2932: ROK family transcriptional regulator
- cg2935: hypothetical protein
- cg2938
- cg2939
- nagB: N-acetylglucosamine-6-phosphate isomerase
- nanE: N-acetylmannosamine-6-phosphate 2-epimerase
- nanR: GntR family transcriptional regulator
